Relations of Homo sapiens E2F6 in Comparative Toxicogenomics Database, through Pathway Commons

E2F6 is affected by 17beta-estradiol [PMID 25210133, 31614463]; 5-aza-2'-deoxycytidine [PMID 19194470]; Arsenic [PMID 25304211]; Arsenic Trioxide [PMID 26046465]; Resveratrol [PMID 23557933]; Selenium [PMID 19244175]; Vitamin E [PMID 19244175]; Zinc deficiency [PMID 18593933]; acrolein [PMID 32699268]; all-trans-retinoic acid [PMID 33167477]; alpha-pinene [PMID 32699268]; benzene [PMID 19162166]; benzo[a]pyrene [PMID 27901495]; bisphenol A [PMID 30903817]; copper(II) oxide [PMID 22077320]; copper(II) sulfate [PMID 19549813]; eugenol [PMID 15574415]; formaldehyde [PMID 20655997]; ozone [PMID 32699268]; sunitinib [PMID 31533062]; valproic acid [PMID 20585447, 29154799]; volatile organic compound [PMID 32699268].